Text mining of the figure suggests these Homo sapiens genes: JAK2, SOCS3, PTEN, MTOR, STAT3

Caption: The JAK/STAT, Raf/MEK/ERK, and PI3K/PTEN/Akt/mTOR pathway cascades.In the JAK/STAT pathway, JAK2, which can be inhibited by AG490 and/or SOCS3, can phosphorylate STAT3 through downstream signalling. The Raf/MEK/ERK pathway can be inhibited by U0126 and involved in regulating gene transcription. The Raf/MEK/ERK pathway can also interact with the PI3K/Akt/mTOR pathway to phosphorylate S6. Activation of the PI3K/Akt/mTOR pathway can be inhibited by the phsophatase, PTEN and/or rapamycin. PI3K/Akt/mTOR activation can trigger up-regulation of ribosomal p-S6 and protein translation.
Paper: The pleiotropic effects of tissue plasminogen activator in the brain: implications for stroke recovery. Julia A. Grummisch, et al. Neural Regen Res. 2016 Sep;11(9):1401-1402. PMC5090832, Figure 1
Pathway figure: JAK/STAT, Raf/MEK/ERK, and PI3K/PTEN/Akt/mTOR pathway cascades.In the JAK/STAT pathway, JAK2, which can be inhibited by AG490 and/or SOCS3, can phosphorylate STAT3 through downstream signalling
